desethylamiodarone
Homo sapiens, Comparative Toxicogenomics Database, MeSH C036116

Desethylamiodarone results in decreased activity of protein:
- ABCB1 (PMID 11231118)

Desethylamiodarone results in increased expression of mRNA:
- AGT (PMID 17214612)

Desethylamiodarone results in decreased expression of mRNA:
- LDLR (PMID 9712728)

Interactions in context:
- desethylamiodarone inhibits the reaction [ABCB1 protein results in increased transport of Daunorubicin] (PMID 11231118)
- desethylamiodarone inhibits the reaction [ABCB1 protein results in increased transport of Digoxin] (PMID 11231118)
- [desethylamiodarone co-treated with CYP3A4 protein] results in increased expression of CXCL8 mRNA (PMID 22785256)
- [desethylamiodarone co-treated with CYP3A4 protein] results in increased secretion of CXCL8 protein (PMID 22785256)
- Ketoconazole inhibits the reaction [[desethylamiodarone co-treated with CYP3A4 protein] results in increased expression of CXCL8 mRNA] (PMID 22785256)
- CYP3A4 protein results in increased chemical synthesis of desethylamiodarone (PMID 8445979)
- CYP3A4 protein results in increased metabolism of desethylamiodarone (PMID 22785256)
- [desethylamiodarone co-treated with CYP3A4 protein] results in increased expression of ICAM1 protein (PMID 22785256)
- [desethylamiodarone co-treated with CYP3A4 protein] results in increased expression of TNF mRNA (PMID 22785256)
- [desethylamiodarone co-treated with CYP3A4 protein] results in increased secretion of TNF protein (PMID 22785256)
- Ketoconazole inhibits the reaction [[desethylamiodarone co-treated with CYP3A4 protein] results in increased expression of TNF mRNA] (PMID 22785256)
- desethylamiodarone promotes the reaction [Triiodothyronine results in increased expression of LDLR mRNA] (PMID 9712728)
- desethylamiodarone promotes the reaction [NOS3 protein results in increased chemical synthesis of Nitric Oxide] (PMID 16479044)
- desethylamiodarone inhibits the reaction [Triiodothyronine binds to THRB protein alternative form] (PMID 12538616)

Effects on cell and tissue processes:
- Angiotensin-Converting Enzyme Inhibitors inhibits the reaction [desethylamiodarone results in increased apoptotic process], in Lung, Cell Line, Tumor (PMID 10781436)
- desethylamiodarone results in increased apoptotic process, in Lung, Cell Line, Tumor (PMID 10781436)
- Saralasin inhibits the reaction [desethylamiodarone results in increased apoptotic process], in Lung, Cell Line, Tumor (PMID 10781436)
